Organism: Escherichia coli K-12 MG1655
General function: transposition
Specific function: Involved in the transposition of the insertion sequence IS150.

Gene Ontology:
Function: cellular response to DNA damage stimulus; DNA binding; DNA integration; DNA recombination; transposition

Protein: Putative transposase InsK for insertion sequence element IS150 (insK, b3558, UniProt P19769)